RHEA:62420: a (R)-2-hydroxy fatty acid + O2 = a fatty acid + CO2 + H2O

Left side:
- a (R)-2-hydroxy fatty acid [(2R)-2-hydroxy fatty acid anion]: CHEBI:76177; formula C2H2O3R, charge -1; SMILES *[C@@H](O)C(=O)[O-]
- O2 [dioxygen]: CHEBI:15379; formula O2, charge 0; SMILES O=O
Right side:
- a fatty acid [fatty acid anion]: CHEBI:28868; formula CO2R, charge -1; SMILES *C(=O)[O-]
- CO2 [carbon dioxide]: CHEBI:16526; formula CO2, charge 0; SMILES O=C=O
- H2O [water]: CHEBI:15377; formula H2O, charge 0; SMILES O
Reaction SMILES (left to right): *[C@@H](O)C(=O)[O-].O=O>>*C(=O)[O-].O=C=O.[H]O[H]
Status: approved, chemically balanced.
Cross-references: MetaCyc RXN-21180
General form of 1 reaction(s):
- (R)-2-hydroxyhexadecanoate + O2 = pentadecanoate + CO2 + H2O (RHEA:62404)

Literature: PMID:25345524, PMID:30530523
